Reaction: H2O + Acceptor + Propylamine <-> NH3 + Propanal + Reduced acceptor (SABIO-RK)

Paracoccus denitrificans: methylamine dehydrogenase (amicyanin) (EC 1.4.9.1), mauA (P22619), mauB (P29894), mauA (P22619). Source: Steady-state kinetic analysis of the quinoprotein methylamine dehydrogenase from Paracoccus denitrificans (PMID 2775197).
  Propylamine + H2O + Acceptor => NH3 + Propanal + Reduced acceptor; rate law Ping Pong; pH 7.5, 30 °C; concentration(Acceptor) 0.005 M, concentration(unknown compound) 1.6e-08 M, Km(Propylamine) 0.00017 M, Vmax/Km(Propylamine) 1.417 l g^-1 s^-1
  H2O + Acceptor + Propylamine => Propanal + NH3 + Reduced acceptor
Paracoccus denitrificans: methylamine dehydrogenase (amicyanin) (EC 1.4.9.1), mauA (P22619), mauB (P29894), mauB (P29894). Source: Conversion of Methylamine Dehydrogenase to a Long-Chain Amine Dehydrogenase by Mutagenesis of a Single Residue (PMID 10985763).
  H2O + Acceptor + Propylamine => Reduced acceptor + Propanal + NH3; rate law Michaelis-Menten; recombinant; pH 7.5, 30 °C; concentration(Acceptor) 0.0048 M, kcat 27 ± 1 s^-1, concentration(unknown compound) 1.6e-08 M, concentration(Acceptor) 0.00017 M, Km(Propylamine) 3.6e-05 ± 2e-06 M